Pathway figure: Two distinct pathways for essential metabolic precursors for isoprenoid biosynthesis
Paper: Two distinct pathways for essential metabolic precursors for isoprenoid biosynthesis. Tomohisa KUZUYAMA, et al. Proc Jpn Acad Ser B Phys Biol Sci. 2012 Mar 9;88(3):41-52. PMC3365244, F1

Caption: Mevalonate pathway for IPP and DMAPP biosynthesis.
